Vorinostat
Bos taurus, Comparative Toxicogenomics Database, MeSH D000077337

Interactions in context:
- Vorinostat inhibits the reaction [Oxygen deficiency results in increased expression of BIRC5 mRNA] (PMID 22711276)
- BRAF protein mutant form affects the reaction [TSHB protein affects the reaction [[Vorinostat co-treated with Vemurafenib] affects the uptake of Sodium Iodide]] (PMID 26751190)
- Vorinostat inhibits the reaction [Oxygen deficiency results in increased expression of CCL2 mRNA] (PMID 22711276)
- Vorinostat inhibits the reaction [Oxygen deficiency results in decreased expression of CDKN1A mRNA] (PMID 22711276)
- Vorinostat inhibits the reaction [Oxygen deficiency results in increased expression of CXCL12 mRNA] (PMID 22711276)
- Vorinostat inhibits the reaction [Oxygen deficiency results in decreased expression of FOXO3 mRNA] (PMID 22711276)
- Vorinostat inhibits the reaction [Oxygen deficiency results in increased expression of IL6 mRNA] (PMID 22711276)
- Vorinostat inhibits the reaction [Oxygen deficiency results in increased expression of KIT mRNA] (PMID 22711276)
- Vorinostat inhibits the reaction [Oxygen deficiency results in increased expression of PDGFB mRNA] (PMID 22711276)
- Vorinostat inhibits the reaction [Oxygen deficiency results in increased expression of S100A4 mRNA] (PMID 22711276)
- TSHB protein affects the reaction [Vorinostat affects the uptake of Sodium Iodide] (PMID 26751190)
- TSHB protein affects the reaction [[Vorinostat co-treated with Vemurafenib] affects the uptake of Sodium Iodide] (PMID 26751190)
